A KEGG ortholog group

## Functional classification
  KEGG Orthology (KO) > Brite Hierarchies > Protein families: metabolism > Glycosyltransferases
  Enzymes > 2. Transferases > 2.4  Glycosyltransferases > 2.4.1  Hexosyltransferases > 2.4.1.291  this ortholog
  Glycosyltransferases > Polysaccharide > Bacterial polysaccharide (excluding LPS)

This ortholog is N-acetylgalactosamine-N,N'-diacetylbacillosaminyl-diphospho-undecaprenol 4-alpha-N-acetylgalactosaminyltransferase.
KEGG ortholog K17248
Symbol: pglJ
EC: 2.4.1.291

## Cross-references
  COG: COG0438
  CAZy: GT4

## References
  Chen MM et al. Polyisoprenol specificity in the Campylobacter jejuni N-linked glycosylation pathway. Biochemistry 46:14342-8 (2007) PMID:18034500
